Organism: Homo sapiens

Complexes listed under this subunit:
1. [this subunit] x2 [PDB; PDB:4f7o]
2. signalosome complex: PCID2, [this subunit] [Compleat; PMID 12672462]

Subunit: COPS5